NOP2 (Homo sapiens): relations recorded in Comparative Toxicogenomics Database
Pathway Commons computed the links between genes from records about chemicals. Many just mean that two genes share a chemical or a treatment in the cited papers.

NOP2 has its expression controlled by FGF2 [PMID 37664457]; INS [PMID 28628672].
NOP2 is affected by 1-chloro-2,4-dinitrobenzene; 17beta-estradiol [PMID 23019147, 31614463]; 2,3,7,8-tetrachlorodibenzodioxine [PMID 22903824]; 3-isobutyl-1-methyl-7H-xanthine [PMID 28628672]; Delta(9)-tetrahydrocannabinol [PMID 29691375]; FR900359 [PMID 37730182]; Resveratrol [PMID 23557933]; T-2 toxin [PMID 34581912]; acrolein [PMID 32699268]; acrylamide [PMID 32763439]; aflatoxin B1 [PMID 22100608, 27153756]; all-trans-retinoic acid [PMID 12875902, 16054129, 16604517, 17318229]; alpha phellandrene [PMID 25075043]; alpha-pinene [PMID 32699268]; benzo[a]pyrene [PMID 26238291]; benzoates [PMID 29472718]; bisphenol A [PMID 25181051, 30903817, 31601247, 37567409]; bisphenol F [PMID 28628672]; cadmium dichloride [PMID 12160620]; caffeine [PMID 35688186]; calcitriol [PMID 12875902]; cisplatin [PMID 27594783]; coumarin [PMID 35688186]; coumestrol [PMID 19167446]; cyclosporin A [PMID 25562108].
NOP2 is affected by dexamethasone [PMID 28628672]; diazinon [PMID 22964155]; diethylstilbestrol [PMID 15766595]; dioxygen [PMID 26516004]; doxorubicin [PMID 29803840]; genistein [PMID 23019147]; hydrogen peroxide [PMID 20044591]; indometacin [PMID 28628672]; ivermectin [PMID 32959892]; lead(0) [PMID 19921347]; methylmercury chloride [PMID 28001369]; nickel atom [PMID 24768652, 25583101]; ozone [PMID 32699268]; perfluorononanoic acid [PMID 32588087]; ribonucleotide; sodium dichromate [PMID 12760830]; sunitinib [PMID 31533062]; temozolomide [PMID 31758290]; valproic acid [PMID 17292431, 23179753, 25979313]; volatile organic compound [PMID 32699268].